Pathway figure: Schematic figure showing unfolded protein response and endoplasmic reticulum (ER) stress pathway and its proposed role in skeletal muscle atrophy and weakness in ALS
Paper: Activation of the endoplasmic reticulum stress response in skeletal muscle of G93A*SOD1 amyotrophic lateral sclerosis mice. Dapeng Chen, et al. Front Cell Neurosci. 2015;9:170. PMC4435075, F9

Caption: Schematic figure showing unfolded protein response and endoplasmic reticulum (ER) stress pathway and its proposed role in skeletal muscle atrophy and weakness in ALS. In skeletal muscle of ALS-Tg mice, the G93A*SOD1 mutation leads to oxidative stress and protein misfolding. This leads to an age-dependent activation of ER stress sensors protein kinase RNA-activated-like ER kinase (PERK) and inositol-requiring kinase 1-alpha (IRE1α). Normally, these ER stress sensors physically interact with the ER chaperone immunoglobulin binding protein (Grp78/BiP) which suppresses their activation but accumulation of unfolded/misfolded proteins activates Grp78/BiP, including an upregulation of Grp78/BiP and PDI protein expression. Prolonged and severe ER stress can trigger apoptosis by ER stress-specific cell death signals, including C/EBP homologous protein (CHOP) and caspase-12, leading to muscle atrophy.
